3-hydroxyquinidine
Homo sapiens, Comparative Toxicogenomics Database, MeSH C013569

Interactions in context:
- CYP3A4 protein affects the chemical synthesis of 3-hydroxyquinidine (PMID 15896247)
